RHEA:56164: (9Z,12Z,15Z)-octadecatrienoyl-CoA + sn-glycerol 3-phosphocholine = (9Z,12Z,15Z-octadecatrienoyl)-sn-glycero-3-phosphocholine + CoA

Left side:
- (9Z,12Z,15Z)-octadecatrienoyl-CoA [α-linolenoyl-CoA(4−)]: CHEBI:74034; formula C39H60N7O17P3S, charge -4; SMILES CC/C=C\C/C=C\C/C=C\CCCCCCCC(=O)SCCNC(=O)CCNC(=O)[C@H](O)C(C)(C)COP(=O)([O-])OP(=O)([O-])OC[C@H]1O[C@@H](n2cnc3c(N)ncnc32)[C@H](O)[C@@H]1OP(=O)([O-])[O-]
- sn-glycerol 3-phosphocholine [choline alfoscerate]: CHEBI:16870; formula C8H20NO6P, charge 0; SMILES C[N+](C)(C)CCOP(=O)([O-])OC[C@H](O)CO
Right side:
- (9Z,12Z,15Z-octadecatrienoyl)-sn-glycero-3-phosphocholine [α-linolenoyl-sn-glycero-3-phosphocholine]: CHEBI:140445; formula C26H48NO7P, charge 0; SMILES *OC[C@H](COP(=O)([O-])OCC[N+](C)(C)C)O*
- CoA [coenzyme A(4−)]: CHEBI:57287; formula C21H32N7O16P3S, charge -4; SMILES CC(C)(COP(=O)([O-])OP(=O)([O-])OC[C@H]1O[C@@H](n2cnc3c(N)ncnc32)[C@H](O)[C@@H]1OP(=O)([O-])[O-])[C@@H](O)C(=O)NCCC(=O)NCCS
Reaction SMILES (left to right): CC/C=C\C/C=C\C/C=C\CCCCCCCC(=O)SCCNC(=O)CCNC(=O)[C@H](O)C(C)(C)COP(=O)([O-])OP(=O)([O-])OC[C@H]1O[C@@H](N2C=NC3=C2N=CN=C3N)[C@H](O)[C@@H]1OP(=O)([O-])[O-].C[N+](C)(C)CCOP(=O)([O-])OC[C@H](O)CO>>*OC[C@]([H])(COP(=O)([O-])OCC[N+](C)(C)C)O*.CC(C)(COP(=O)([O-])OP(=O)([O-])OC[C@H]1O[C@@H](N2C=NC3=C2N=CN=C3N)[C@H](O)[C@@H]1OP(=O)([O-])[O-])[C@@H](O)C(=O)NCCC(=O)NCCS
Status: approved, chemically balanced.
Specific form of: sn-glycerol 3-phosphocholine + an acyl-CoA = a monoacyl-sn-glycero-3-phosphocholine + CoA (RHEA:58460)

Enzymes curated in Swiss-Prot (2 proteins, 2 organisms):
- Ricinus communis (Castor bean): GPC1, Glycerophosphocholine acyltransferase 1 (B9RK42; physiological direction left-to-right; experimental; PMID:27758859)
- Saccharomyces cerevisiae (strain ATCC 204508 / S288c) (Baker's yeast): GPC1, Glycerophosphocholine acyltransferase 1 (P48236; physiological direction left-to-right; experimental; PMID:27758859)

Literature: PMID:27758859
